Pathway figure: Biosynthetic pathway of muconic acid in E
Paper: Engineering E. coli–E. coli cocultures for production of muconic acid from glycerol. Haoran Zhang, et al. Microb Cell Fact. 2015;14:134. PMC4570557, F1

Caption: Biosynthetic pathway of muconic acid in E. coli. DHS 3-dehydroshikimic acid, PCA protocatechuic acid, CA catechol, MA cis, cis-muconic acid. Boxed letters represent pathway enzymes
